Relations of Homo sapiens benzo[a]pyrene in Comparative Toxicogenomics Database, through Pathway Commons

benzo[a]pyrene is used to produce Benzo[a]pyrene-7,8-diol.